AKR2 (SGD:S000005560)
Organism: Saccharomyces cerevisiae S288C
Type: Gene Ontology causal activity model

Annotated activities:
- AKR2 acts in protein palmitoylation [sequence similarity: PMID 16647879]
- AKR2 has palmitoyltransferase activity [sequence similarity: PMID 16647879]
- AKR2 has zinc ion binding [automatically integrated combinatorial: PMID 30358795]
Other statements:
- AKR2 (located in Golgi apparatus) [direct assay: PMID 16647879]
- AKR2 (located in fungal-type vacuole membrane) [high throughput direct assay: PMID 19001347]
- AKR2 (located in fungal-type vacuole) [high throughput direct assay: PMID 26928762]